Automatic matches of the figure's words to Mus musculus gene names (unchecked): Rn, Src, Myd88, Syk

Caption: After being stimulated by ligand (i.e. Gram-positive or -negative bacteria), TLR activates the MyD88-dependent pathway through the MyD88-IRAK-TRAF6 complex, which in turn activates the downstream MAPKs and NFκB activation. In addition, integrin αVβ3 was also activated by inside-out signaling from the ligation of TLR, thus triggers downstream c-Src/Syk and FAK activation. Ligands (extracellular-matrix, ECM; vitronectin, fibronectin, etc.) binding to integrin αVβ3 also facilitates downstream signaling pathway. Rn possesses anti-inflammatory effects mainly through blocking the αVβ3 induced NFκB and MAPK pathways, and MyD88-dependent TLR signaling pathway in production of cytokines in phagocytes. Taken together, Rn suppresses release of inflammation-associated mediators (cytokines), inhibits cell adhesion and migration in vitro and even attenuates the acute inflammation of mice caused by bacterial infection in mice.
Paper: Snake Venom Disintegrin Inhibits the Activation of Toll-Like Receptors and Alleviates Sepsis through Integrin alphaVbeta3 Blockade. Chun-Chieh Hsu, et al. Sci Rep. 2016;6:23387. PMC4796821, F7
Pathway figure: Snake Venom Disintegrin Inhibits the Activation of Toll-Like Receptors and Alleviates Sepsis through Integrin alphaVbeta3 Blockade
